Target: ACMSD
Organism: Homo sapiens
Identifier: Q8TDX5
Protein name: 2-amino-3-carboxymuconate-6-semialdehyde decarboxylase

Regulation collected from pathway and interaction resources:
PPARA (Peroxisome proliferator-activated receptor alpha) represses transcription of ACMSD [ExTRI, GEREDB, NTNU.Curated; PMID 12944176, 16807375, 18320257]
AR (Androgen receptor) regulates transcription of ACMSD [HTRIdb; PMID 20610535]
FOXP3 (Forkhead box protein P3) regulates transcription of ACMSD [HTRIdb; PMID 20554955]
Binding partners, no direction known: MAGEA11 [HINT, HPRD, SPIKE; PMID 26871637, 16189514]

Intercellular roles and location: intracellular, transmembrane, transmembrane predicted